Relations between molecules in a Homo sapiens pathway from PathBank.
The pairs below are inferred automatically from reactions and complexes. Any citations are for those, not for the pair itself.

1-acyl-sn-glycerol 3-phosphate affects LPAR3.
Each of ADCY1, ADCY10 changes the state of PRKAR1A, PRKAR1B, PRKAR2A, PRKAR2B [PMID 1677768, 2001286, 2114169, 3104109, 6328915, 7589461 and 23 more].
ATP is consumed under control of ADCY1, ADCY10 [PMID 7814360, 12834807, 14734786].
1-phosphatidyl-1D-myo-inositol 4,5-bisphosphate is consumed under control of PLCB1 [PMID 11672421, 11752597, 15219998, 15343367, 17376402].
ATP is used to produce 3',5'-cyclic AMP [PMID 6285339, 7814360, 12724328, 12834807, 14734786, 15521361].
1-phosphatidyl-1D-myo-inositol 4,5-bisphosphate is used to produce 1D-myo-inositol 1,4,5-trisphosphate [PMID 7486687, 10579907, 11399424, 11672421, 11752597, 13678960 and 5 more]; 1,2-diacyl-sn-glycerol.
Each of ADCY1, ADCY10 controls production of 3',5'-cyclic AMP [PMID 7814360, 12834807, 14734786].
PLCB1 controls production of 1D-myo-inositol 1,4,5-trisphosphate [PMID 1319997, 1328213, 1708307, 2558572, 3144974, 7683662 and 35 more]; 1,2-diacyl-sn-glycerol [PMID 1333955, 1374290, 1376928, 1599430, 1644792, 1705565 and 20 more].
ITPR1 controls transport of the chemical calcium(2+) [PMID 1693919, 11413485, 12471263, 15545263, 16920709, 17429043 and 5 more].
Found in complexes with one another: GNB1, GNG2, LPAR3 [PMID 7972043, 9238069, 10518015, 15782186, 16099817, 16221676 and 2 more].

Genes (11): ADCY1, ADCY10, GNB1, GNG2, ITPR1, LPAR3, PLCB1, PRKAR1A, PRKAR1B, PRKAR2A, PRKAR2B
Small molecules (7): 1,2-diacyl-sn-glycerol; 1-acyl-sn-glycerol 3-phosphate; 1-phosphatidyl-1D-myo-inositol 4,5-bisphosphate; 1D-myo-inositol 1,4,5-trisphosphate; 3',5'-cyclic AMP; ATP; calcium(2+)

Pathway: Lysophosphatidic Acid LPA3 Signalling